Ildr2 (MGI:MGI:1196370)
GO-CAM causal activity model. Organism: Mus musculus.

Annotated activities:
- Ildr2 acts causally upstream of or within insulin secretion [mutant phenotype: PMID 18654634]
- Ildr2 acts causally upstream of or within cell differentiation (occurs in pancreas) [mutant phenotype: PMID 18654634]
- Ildr2 acts causally upstream of or within response to glucose [mutant phenotype: PMID 18654634]
- Ildr2 acts causally upstream of or within homeostasis of number of cells within a tissue (occurs in pancreas) [mutant phenotype: PMID 18654634]
- Ildr2 acts causally upstream of or within pancreas development (results in development of pancreas) [mutant phenotype: PMID 18654634]